Organism: Oryza sativa subsp. japonica (Rice)

Sub-pathway: (S)-3-hydroxy-3-methylglutaryl-CoA from 3-isovaleryl-CoA
Step 1 of 3: Isovaleryl-CoA dehydrogenase, mitochondrial, gene Os05g0125500, UniProt Q75IM9, EC 1.3.8.4
  3-methylbutanoyl-CoA + oxidized [electron-transfer flavoprotein] + H(+) = 3-methylbut-2-enoyl-CoA + reduced [electron-transfer flavoprotein] [RHEA:12276]
  Cofactors: FAD
  Location: Mitochondrion
Step 2 of 3: Methylcrotonoyl-CoA carboxylase subunit alpha, mitochondrial, gene MCCA (Os12g0605800), UniProt Q2QMG2, EC 6.4.1.4
  3-methylbut-2-enoyl-CoA + hydrogencarbonate + ATP = 3-methyl-(2E)-glutaconyl-CoA + ADP + phosphate + H(+) [RHEA:13589]
  Cofactors: biotin, Mn(2+)
  Location: Mitochondrion matrix

Pathway: L-leucine degradation (amino-acid degradation) in Oryza sativa subsp. japonica (Rice).
